Relations of Homo sapiens MIR525 in Comparative Toxicogenomics Database, through Pathway Commons

MIR525 is affected by Arsenic [PMID 25304211]; Resveratrol [PMID 22016468]; progesterone [PMID 22950660].